TRADD
Type: protein
Organism: Homo sapiens
Identifier: Q15628
Protein name: Tumor necrosis factor receptor type 1-associated DEATH domain protein

Curated causal relations that act on it:
TNFRSF1A (Tumor necrosis factor receptor superfamily member 1A) up-regulates the activity of TRADD by binding.
  Evidence (PMID 11502070; Homo sapiens): The death domain of tnfrsf1a provides a novel molecular interface that interacts specifically with the death domain of tradd.
  Evidence (PMID 7758105; Homo sapiens, HEK-293 cell): We have identified a novel 34 kda protein, designated tradd, that specifically interacts with an intracellular domain of tnfr1 tradd interacts with the death domain of tnfrsf1a to initiate distinct signaling cascades for two of the most important biological activities of tnf, nf-kb activation and programmed cell death tradd, a novel protein that specifically interacts with the death domain of tnfr1 and activates signaling pathways for both of these activities when overexpressed.
  Evidence (PMID 21232017; Mus musculus, MEF cell, macrophage): TRADD and RIP1 contain a C‐terminal death domain which mediates binding to the death domain of TNFR1. Upon association with ligated TNFR1, TRADD further recruits the adapter protein TRAF2 via its N‐terminal TRAF‐binding domain

TNFRSF21 (Tumor necrosis factor receptor superfamily member 21) up-regulates TRADD by binding.
  Evidence (PMID 14585074; Homo sapiens): Dr6 interacts with tradd

TNFRSF25 (Tumor necrosis factor receptor superfamily member 25) up-regulates TRADD by binding.
  Evidence (PMID 14585074; Homo sapiens): Dr3 induces apoptosis by tradd-mediated recruitment of fadd and caspase-8

KRT14 (Keratin, type I cytoskeletal 14) down-regulates the activity of TRADD by binding.
  Evidence (PMID 11684708; Homo sapiens; Regulation of binding): TRADD specifically bound K18 and K14, type I (acidic) keratins. it is possible that epidermal K14 may function as an inhibitor of TNF–TNFR1 signaling through an association with TRADD.